3-(2-[N-Acetyl-beta-D-glucosaminyl]-alpha-D-mannosyl)-beta-D- mannosyl-R (cpd02966) in ModelSEED biochemistry

formula C20H34NO16R, charge 0, mass 545.0; SMILES *O[C@@H]1O[C@H](CO)[C@@H](O)[C@H](OC2O[C@H](CO)[C@@H](O)[C@H](O)[C@@H]2OC2O[C@H](CO)[C@@H](O)[C@H](O)[C@H]2NC(C)=O)[C@@H]1O

Synonyms: 3-(2-[N-Acetyl-beta-D-glucosaminyl]-alpha-D-mannosyl)-beta-D-mannosyl-R; N-Acetyl-beta-D-glucosaminyl-1,2-alpha-D-mannosyl-1,3-(R1)-beta-D- mannosyl-R2; N-Acetyl-beta-D-glucosaminyl-1,2-alpha-D-mannosyl-1,3-(R1)-beta-D-mannosyl-R2; N-acetyl-beta-D-glucosaminyl-1,2-alpha-D-mannosyl-1,3-(R1)-beta-D-mannosyl-R2

KEGG C04880; MetaCyc N-ACETYL-BETA-D-GLUCOSAMINYL-12-ALPHA-D

Formed in:
- UDP-N-acetylglucosamine + 3-(alpha-D-Mannosyl)-beta-D-mannosyl-R <=> UDP + H+ + 3-(2-[N-Acetyl-beta-D-glucosaminyl]-alpha-D-mannosyl)-beta-D- mannosyl-R (rxn17492, EC 2.4.1.101)
Consumed in:
- UDP-N-acetylglucosamine + 3-(2-[N-Acetyl-beta-D-glucosaminyl]-alpha-D-mannosyl)-beta-D- mannosyl-R <=> UDP + H+ + 3-(2,4-Bis[N-acetyl-beta-D-glucosaminyl]-alpha-D-mannosyl)-beta-D- mannosyl-R (rxn03186, EC 2.4.1.145)